# S-adenosyl-L-methionine:12-ethyl-8-propyl-3-vinylbacteriochlorophyllide d C-8(2)-methyltransferase
KEGG reaction R11509

[Equation]
12-Ethyl-8-propyl-3-vinylbacteriochlorophyllide d + S-Adenosyl-L-methionine <=> 12-Ethyl-8-isobutyl-3-vinylbacteriochlorophyllide d + S-Adenosyl-L-homocysteine

[Compounds]
* S-Adenosyl-L-methionine (C00019, C15H22N6O5S)
* S-Adenosyl-L-homocysteine (C00021, C14H20N6O5S)
* 12-Ethyl-8-propyl-3-vinylbacteriochlorophyllide d (C21428, C35H36MgN4O3)
* 12-Ethyl-8-isobutyl-3-vinylbacteriochlorophyllide d (C21429, C36H38MgN4O3)

[Substrate-product pairs]
* 12-Ethyl-8-propyl-3-vinylbacteriochlorophyllide d / 12-Ethyl-8-isobutyl-3-vinylbacteriochlorophyllide d (RC03459)

[Pathways]
* Porphyrin metabolism (map00860)
* Biosynthesis of secondary metabolites (map01110)

[Enzymes]
* bacteriochlorophyllide d C-82-methyltransferase (EC 2.1.1.332)

[Orthologs]
* bacteriochlorophyllide d C-8(2)-methyltransferase (bchQ, K13601)

[Comment]
* radical SAM

[Cross-references]
* RHEA: 49179
